HCN1 (Homo sapiens): relations recorded in HumanCyc
These relations were computed from reaction records, so a cited paper may support only one of the underlying steps.

HCN1 catalyses a step that follows the step catalysed by ATP1A1 [PMID 2430951, 2477373, 2559024, 2838329, 8798450, 8918259 and 64 more]; ATP1A2 [PMID 2430951, 2477373, 2559024, 2838329, 8798450, 8918259 and 64 more]; ATP1A3 [PMID 2430951, 2477373, 2559024, 2838329, 8798450, 8918259 and 64 more]; ATP1A4 [PMID 2430951, 2477373, 2559024, 2838329, 8798450, 8918259 and 64 more]; ATP1B1 [PMID 2430951, 2477373, 2559024, 2838329, 8798450, 8918259 and 64 more]; ATP1B2 [PMID 2430951, 2477373, 2559024, 2838329, 8798450, 8918259 and 64 more]; ATP1B3 [PMID 2430951, 2477373, 2559024, 2838329, 8798450, 8918259 and 64 more]; FXYD2 [PMID 2430951, 2477373, 2559024, 2838329, 8798450, 8918259 and 64 more]; NKAIN1; NKAIN2; NKAIN3; NKAIN4; SLC24A1; SLC24A2; SLC24A3; SLC24A4; SLC24A5 [PMID 9023774, 9230439, 9452476, 9831708, 10025409, 10219239 and 52 more]; SLC8A1; SLC8A2.
HCN1 catalyses a step that precedes the step catalysed by ATP1A1 [PMID 2430951, 2477373, 2559024, 2838329, 8798450, 8918259 and 64 more]; ATP1A2 [PMID 2430951, 2477373, 2559024, 2838329, 8798450, 8918259 and 64 more]; ATP1A3 [PMID 2430951, 2477373, 2559024, 2838329, 8798450, 8918259 and 64 more]; ATP1A4 [PMID 2430951, 2477373, 2559024, 2838329, 8798450, 8918259 and 64 more]; ATP1B1 [PMID 2430951, 2477373, 2559024, 2838329, 8798450, 8918259 and 64 more]; ATP1B2 [PMID 2430951, 2477373, 2559024, 2838329, 8798450, 8918259 and 64 more]; ATP1B3 [PMID 2430951, 2477373, 2559024, 2838329, 8798450, 8918259 and 64 more]; FXYD2 [PMID 2430951, 2477373, 2559024, 2838329, 8798450, 8918259 and 64 more]; NKAIN1; NKAIN2; NKAIN3; NKAIN4; SLC24A1; SLC24A2; SLC24A3; SLC24A4; SLC24A5; SLC8A1; SLC8A2.
HCN1 controls transport of the chemical potassium(1+) [PMID 9023774, 9230439, 9452476, 9831708, 10025409, 10219239 and 51 more]; sodium(1+).